Organism: Salmonella paratyphi B (strain ATCC BAA-1250 / SPB7)

Sub-pathway: D-xylulose 5-phosphate from L-arabinose (bacterial route)
Step 1 of 3: L-arabinose isomerase, gene araA (SPAB_00129), UniProt A9MYN8, EC 5.3.1.4
  beta-L-arabinopyranose = L-ribulose [RHEA:14821]
  Cofactors: Mn(2+)
  Evidence for the pathway: by sequence model
Step 2 of 3: Ribulokinase, gene araB (SPAB_00130), UniProt A9MYN9, EC 2.7.1.16
  D-ribulose + ATP = D-ribulose 5-phosphate + ADP + H(+) [RHEA:17601]
  L-ribulose + ATP = L-ribulose 5-phosphate + ADP + H(+) [RHEA:22072]
  Evidence for the pathway: by sequence model

Pathway: L-arabinose degradation via L-ribulose (carbohydrate degradation) in Salmonella paratyphi B (strain ATCC BAA-1250 / SPB7).
